ZDB-PUB-200422-170 ependymal motile cilia, connexins
Organism: Danio rerio
Type: Gene Ontology causal activity model
Gene products: gja1b

Activities in causal order:
1. activity of gja1b
   occurs in: spinal cord ependyma
   is causally upstream of step 2 (calcium-mediated signaling) [mutant phenotype: PMID 32312952]
2. calcium-mediated signaling
   occurs in: spinal cord ependyma
   is causally upstream of or within step 3 (motile cilium assembly) [mutant phenotype: PMID 32312952]
3. motile cilium assembly
   occurs in: ependymal cell
   is causally upstream of or within step 4 (cilium movement) [mutant phenotype: PMID 32312952]
4. cilium movement
   occurs in: ependymal cell
   is causally upstream of or within step 5 (cerebrospinal fluid circulation) [mutant phenotype: PMID 32312952]
5. cerebrospinal fluid circulation
   occurs in: central canal